Structure and metabolic pathway for fenofibrate and fenofibric acid (TriLipix) in humans
Fenofibric acid: a new fibrate approved for use in combination with statin for the treatment of mixed dyslipidemia. Peter Alagona. Vasc Health Risk Manag. 2010;6:351-362. PMC2879297, Figure 7
